Regulator: PASD1 (PAS domain containing repressor 1)
Species: Homo sapiens
Database: CollecTRI2
Regulator class: DNA-binding transcription factor
Content: signed links from curated resources and from text mining of abstracts (ExTRI2); counts in brackets are statements of an increase or a decrease

Repressed targets (1):
- CLOCK (clock circadian regulator): GOA; PMID 25936801
